Pathway figure: High levels of ROS promote cancer cell growth, proliferation, invasion, and metastasis
Paper: Cancer Metabolism: The Role of ROS in DNA Damage and Induction of Apoptosis in Cancer Cells. Yongxia Zhao, et al. Metabolites. 2023 Jul;13(7). PMC10383295, F2
Candidate Homo sapiens genes, from OCR of the figure and alias matching: CAT, PFKFB3, SSB

Caption: High levels of ROS promote cancer cell growth, proliferation, invasion, and metastasis. ROS generation can induce oxidative stress, energy metabolism, cancer-promoting signal pathways, and other pathways to promote the occurrence and development of cancer. Abbreviations: AMPK, adenosine 5′-monophosphate (AMP)-activated protein kinase; Akt, protein kinase B; CAT, catalase; DSBs, DNA double-strand breaks; ERK, extracellular regulated protein kinase; GR, glutathione reductase; GPX, glutathione peroxidase; GSH, glutathione; GSSG, oxidized glutathione; GST, glutathione-S-transferase; HIF-1α, hypoxia-inducible factor-1α; MAPK, mitogen-activated protein kinase; MMP-2, matrix metalloproteinase-2; MMP-7, matrix metalloproteinase-7; MMP-9, matrix metalloproteinase-9; NF-κB, nuclear factor kappa-B; PI3K, phosphatidyl-inositol-3-kinase; PIP3, phosphatidyl-inositol 3,4,5-trisphosphate; PFKFB3, 6-phosphofructo-2-kinase/fructose-2,6-bisphosphatase; ROS, reactive oxygen species; SOD, superoxide dismutase; SERPINE1, serine protease inhibitor family E member 1; SSBs, single-strand breaks; VEGF, vascular endothelial growth factor; 8-oxoG, 8-oxoguanine
